Relations of Homo sapiens BAALC-AS1 in Comparative Toxicogenomics Database, through Pathway Commons

BAALC-AS1 is affected by aristolochic acid A [PMID 33212167].